MNXR101198: Lysophospholipase (18:1(9Z))

Reaction: glycerophosphatidylethanolamine (MNXM1364224) + (9Z)-octadecenoate (MNXM1364393) = 1-Acyl-sn-glycero-3-phosphoethanolamine (18:1(9Z)) (MNXM145880) + H2O (WATER)
Not balanced or not checked.

The same reaction in each source database:
- BiGG LPLPS1AGPE1819Z (Lysophospholipase (18:1(9Z))): Sn-Glycero-3-phosphoethanolamine + H+ + Octadecenoate (18:1(9Z)) = H2O H2O + 1-Acyl-sn-glycero-3-phosphoethanolamine (18:1(9Z))
